Xylan degradation in Niallia circulans (Bacillus circulans)

Class: Glycan degradation

Member: Endo-1,4-beta-xylanase, gene xlnA, UniProt P09850, EC 3.2.1.8
  Endohydrolysis of (1->4)-beta-D-xylosidic linkages in xylans.
